Sterol Metabolism in Saccharomyces cerevisiae
Subsystem of OptFlux repository model iMH805_775, a genome-scale metabolic model of Saccharomyces cerevisiae. It holds 38 reactions.

reaction | equation | compartment | EC | gene rule | PMID
C-s24 sterol reductase, endoplamic reticular | Ergosta-5,7,22,24,(28)-tetraen-3beta-ol + H+ + NADPH ⇌ Ergosterol + NADP+ | endoplasmic reticulum | 1.3.1.71 | - | -
UDP-glucose:ergosterol glucosyltransferase | Ergosterol + UDPglucose ⇌ ergosterol 3-beta-D-glucoside + H+ + UDP | cytoplasm | 2.4.1.173 | - | 10224056
Hydroxymethylglutaryl CoA reductase | CoA + (R)-Mevalonate + 2 NADP+ ⇌ 2 H+ + Hydroxymethylglutaryl-CoA + 2 NADPH | cytoplasm | 1.1.1.34 | - | -
Hydroxymethylglutaryl CoA synthase | CoA + H+ + Hydroxymethylglutaryl-CoA ⇌ Acetoacetyl-CoA + Acetyl-CoA + H2O | cytoplasm | 2.3.3.10 | - | -
Hydroxymethylglutaryl CoA reductase | CoA + (R)-Mevalonate + 2 NADP+ ⇌ 2 H+ + Hydroxymethylglutaryl-CoA + 2 NADPH | cytoplasm | 1.1.1.34 | - | -
Hydroxymethylglutaryl CoA synthase, mitochondrial | CoA + H+ + Hydroxymethylglutaryl-CoA ⇌ Acetoacetyl-CoA + Acetyl-CoA + H2O | mitochondrion | 2.3.3.10 | - | -
lanosterol synthase | (S)-Squalene-2,3-epoxide ⇌ Lanosterol | cytoplasm | 5.4.99.7 | - | -
cytochrome P450 lanosterol 14-alpha-demethylase (NADP) | 2 H+ + Lanosterol + 3 NADPH + 3 O2 ⇌ 4,4-dimethylcholesta-8,14,24-trienol + Formate + 4 H2O + 3 NADP+ | cytoplasm | 1.6.2.4 | - | 10622712
cytochrome P450 lanosterol 14-alpha-demethylase (NAD) | 2 H+ + Lanosterol + 3 NADH + 3 O2 ⇌ 4,4-dimethylcholesta-8,14,24-trienol + Formate + 4 H2O + 3 NAD+ | cytoplasm | 1.6.2.2 | - | 10622712
cytochrome P450 lanosterol 14-alpha-demethylase (NAD) | 2 H+ + Lanosterol + 3 NADH + 3 O2 ⇌ 4,4-dimethylcholesta-8,14,24-trienol + Formate + 4 H2O + 3 NAD+ | cytoplasm | 1.6.2.2 | - | 10622712
C-14 sterol reductase | 4,4-dimethylcholesta-8,14,24-trienol + H+ + NADPH ⇌ 4,4-dimethylzymosterol + NADP+ | cytoplasm | 1.3.1.70 | - | -
C-4 sterol methyl oxidase (4,4-dimethylzymosterol) | 4,4-dimethylzymosterol + 3 H+ + 3 NADPH + 3 O2 ⇌ 4-Methylzymosterol intermediate 1 + 4 H2O + 3 NADP+ | cytoplasm | 1.14.13.72 | - | -
C-3 sterol dehydrogenase (4-methylzymosterol) | 4-Methylzymosterol intermediate 1 + NAD+ ⇌ 4-Methylzymosterol intermediate 2 + CO2 + H+ + NADH | cytoplasm | 1.1.1.170 | - | -
C-3 sterol keto reductase (4-methylzymosterol) | 4-Methylzymosterol intermediate 2 + H+ + NADPH ⇌ 4-methylzymosterol + NADP+ | cytoplasm | 1.1.1.270 | - | -
C-4 sterol methyl oxidase (4-methylzymosterol) | 4-methylzymosterol + 3 H+ + 3 NADPH + 3 O2 ⇌ 4 H2O + 3 NADP+ + zymosterol intermediate 1 | cytoplasm | 1.14.13.72 | - | -
C-3 sterol dehydrogenase (zymosterol) | NAD+ + zymosterol intermediate 1 ⇌ CO2 + H+ + NADH + zymosterol intermediate 2 | cytoplasm | 1.1.1.170 | - | -
C-3 sterol keto reductase (zymosterol) | H+ + NADPH + zymosterol intermediate 2 ⇌ NADP+ + zymosterol | cytoplasm | 1.1.1.270 | - | -
cholestenol delta-isomerase, lumped reaction | S-Adenosyl-L-methionine + O2 + zymosterol ⇌ S-Adenosyl-L-homocysteine + Ergosta-5,7,22,24,(28)-tetraen-3beta-ol + H+ + 2 H2O | cytoplasm | - | - | -
S-adenosyl-methionine delta-24-sterol-c-methyltransferase | S-Adenosyl-L-methionine + zymosterol ⇌ S-Adenosyl-L-homocysteine + fecosterol + H+ | cytoplasm | 2.1.1.41 | - | -
C-8 sterol isomerase | fecosterol ⇌ episterol | cytoplasm | - | - | -
C-5 sterol desaturase | episterol + H+ + NADPH + O2 ⇌ ergosta-5,7,24(28)-trienol + 2 H2O + NADP+ | cytoplasm | - | - | -
C-22 sterol desaturase (NADP) | ergosta-5,7,24(28)-trienol + H+ + NADPH + O2 ⇌ Ergosta-5,7,22,24,(28)-tetraen-3beta-ol + 2 H2O + NADP+ | cytoplasm | 1.6.2.4 | - | 10622712
C-22 sterol desaturase (NAD) | ergosta-5,7,24(28)-trienol + H+ + NADH + O2 ⇌ Ergosta-5,7,22,24,(28)-tetraen-3beta-ol + 2 H2O + NAD+ | cytoplasm | 1.6.2.2 | - | 10622712
C-22 sterol desaturase (NAD) | ergosta-5,7,24(28)-trienol + H+ + NADH + O2 ⇌ Ergosta-5,7,22,24,(28)-tetraen-3beta-ol + 2 H2O + NAD+ | cytoplasm | 1.6.2.2 | - | 10622712
mevalonate kinase (atp) | ATP + (R)-Mevalonate ⇌ (R)-5-Phosphomevalonate + ADP + H+ | cytoplasm | 2.7.1.36 | - | -
mevalonate kinase (ctp) | CTP + (R)-Mevalonate ⇌ (R)-5-Phosphomevalonate + CDP + H+ | cytoplasm | 2.7.1.36 | - | -
mevalonate kinase (gtp) | GTP + (R)-Mevalonate ⇌ (R)-5-Phosphomevalonate + GDP + H+ | cytoplasm | 2.7.1.36 | - | -
mevalonate kinase (utp) | (R)-Mevalonate + UTP ⇌ (R)-5-Phosphomevalonate + H+ + UDP | cytoplasm | 2.7.1.36 | - | -
phosphomevalonate kinase | (R)-5-Phosphomevalonate + ATP ⇌ (R)-5-Diphosphomevalonate + ADP | cytoplasm | 2.7.4.2 | - | -
Mevalonate pyrophoshate decarboxylase | (R)-5-Diphosphomevalonate + ATP ⇌ ADP + CO2 + Isopentenyl diphosphate + Phosphate | cytoplasm | 4.1.1.33 | - | -
dimethylallyltranstransferase | Dimethylallyl diphosphate + Isopentenyl diphosphate ⇌ Geranyl diphosphate + Diphosphate | cytoplasm | 2.5.1.1 | - | -
geranyltranstransferase | Geranyl diphosphate + Isopentenyl diphosphate ⇌ Farnesyl diphosphate + Diphosphate | cytoplasm | 2.5.1.1 | - | -
farnesyltranstransferase | Farnesyl diphosphate + Isopentenyl diphosphate ⇌ Geranylgeranyl diphosphate + Diphosphate | cytoplasm | 2.5.1.1 | - | 7665600
Squalene synthase | 2 Farnesyl diphosphate + H+ + NADPH ⇌ NADP+ + 2 Diphosphate + Squalene | cytoplasm | 2.5.1.21 | - | -
isopentenyl-diphosphate D-isomerase | Isopentenyl diphosphate ⇌ Dimethylallyl diphosphate | cytoplasm | 5.3.3.2 | - | -
Squalene epoxidase, endoplasmic reticular (NADP) | H+ + NADPH + O2 + Squalene ⇌ (S)-Squalene-2,3-epoxide + H2O + NADP+ | endoplasmic reticulum | 1.14.99.7 | - | 10622712
Squalene epoxidase, endoplasmic reticular (NAD) | H+ + NADH + O2 + Squalene ⇌ (S)-Squalene-2,3-epoxide + H2O + NAD+ | endoplasmic reticulum | 1.14.99.7 | - | 10622712
Squalene epoxidase, endoplasmic reticular (NAD) | H+ + NADH + O2 + Squalene ⇌ (S)-Squalene-2,3-epoxide + H2O + NAD+ | endoplasmic reticulum | 1.14.99.7 | - | 10622712